Drug: Nijutsuto
KEGG drug D07024

[Properties]
- Component: Pinellia tuber, Atractylodes lancea rhizome, Scutellaria root, Cyperus rhizome, Citrus unshiu peel, Atractylodes rhizome, Poria sclerotium, Clematis root, Arisaematis tuber, Notopterygium, Glycyrrhiza, Ginger

[Efficacy]
- Analgesic, Anti-inflammatory

[Classification]
- Therapeutic category of drugs in Japan > 5  Crude drugs and Chinese medicine formulations > 52  Traditional Chinese medicines > 520  Traditional Chinese medicines > 5200  Traditional Chinese medicines
- Classification of Japanese OTC drugs > Kampo preparations > 78 Kampo formulas (210 formulas)
- Risk category of Japanese OTC drugs > Second-class OTC drugs > TCM formulas > Nijutsuto
- Traditional Chinese Medicine in Japan > Formulas > Formulas for dampness > Antirheumatic formulas

[Comment]
- Therapeutic category: 5200
- Product: D07024<JP>

[Cross-references]
- PubChem: 51091366
